Relations of Homo sapiens CENPI in Comparative Toxicogenomics Database, through Pathway Commons

CENPI is affected by (-)-demecolcine [PMID 23649840]; (-)-epigallocatechin 3-gallate [PMID 22079256]; 2,2',4,4'-Tetrabromodiphenyl ether [PMID 19095052]; 2,3,7,8-tetrachlorodibenzodioxine [PMID 21570461, 22574217]; Dasatinib [PMID 20579391]; Enterolactone [PMID 19167446]; FR900359 [PMID 37730182]; N(alpha)-methyl-L-tryptophan [PMID 31054353]; N-Nitrosopyrrolidine [PMID 32234424]; Vincristine [PMID 23649840]; aflatoxin B1 [PMID 20106945, 27153756]; aflatoxin M1 [PMID 30928695]; all-trans-retinoic acid [PMID 33167477]; aristolochic acid A [PMID 33212167]; benzo[a]pyrene [PMID 20713471, 27901495, 32234424, 32417428]; benzo[a]pyrene diol epoxide I [PMID 20018196, 20382639]; bisphenol A [PMID 25181051, 29275510, 33670352]; calcitriol [PMID 21592394]; chromium(6+) [PMID 30690063]; cisplatin [PMID 27594783]; cobalt dichloride [PMID 19320972]; copper(II) sulfate [PMID 19549813]; coumestrol [PMID 19167446]; cyclosporin A [PMID 20106945, 21632981, 25562108]; dioxygen [PMID 26516004].
CENPI is affected by folic acid [PMID 21867686, 24657277]; formaldehyde [PMID 23649840]; lead(0) [PMID 28903495]; leflunomide [PMID 28988120]; lucanthone [PMID 21148553]; methotrexate [PMID 24449571, 24657277]; methyl methanesulfonate [PMID 23649840, 26011545]; paracetamol [PMID 22230336, 26690555, 29067470, 33387578]; perfluorononanoic acid [PMID 32588087]; phenethyl isothiocyanate [PMID 26678675]; potassium chromate [PMID 22079256, 22714537]; propanal [PMID 26079696]; quercetin [PMID 21632981]; sodium arsenite [PMID 29301061]; sunitinib [PMID 31533062]; testosterone [PMID 21592394]; trichostatin A [PMID 28542535]; triclosan [PMID 30510588]; urethane [PMID 28818685]; zoledronic acid [PMID 20977926].